Ethyne (cpd01090) in ModelSEED biochemistry

formula C2H2, charge 0, mass 26.0; SMILES C#C; InChIKey HSFWRNGVRCDJHI-UHFFFAOYSA-N

Synonyms: Acetylen; Acetylene; Azetylen; C2H2; CH#CH; Ethin; HC#CH; HCCH

KEGG C01548; MetaCyc ACETYLENE; ChEBI 27518

Formed in:
- Acetaldehyde => H2O + Ethyne (rxn03681, EC 4.2.1.112)
Consumed in:
- H2O + ATP + H+ + Ethyne + Reducedferredoxin <=> ADP + Phosphate + Ethylene + Oxidizedferredoxin (rxn06926, EC 1.18.6.1)
- 8 H2O + 8 ATP + Ethyne + 2 Reduced-flavodoxins <=> 8 ADP + 8 Phosphate + 4 H+ + Ethylene + H2 + 2 Oxidized-flavodoxins (rxn57495)
- 8 H2O + 8 ATP + Ethyne + 4 Reduced-ferredoxins <=> 8 ADP + 8 Phosphate + 4 H+ + Ethylene + H2 + 4 Oxidized-ferredoxins (rxn57774)